Pathway figure: Caveolin-1 promotes invasion and metastasis by upregulating Pofut1 expression in mouse hepatocellular carcinoma
Paper: Caveolin-1 promotes invasion and metastasis by upregulating Pofut1 expression in mouse hepatocellular carcinoma. Cheng Zhang, et al. Cell Death Dis. 2019 Jul;10(7):477. PMC6572835, F7
Possible Homo sapiens genes, matched automatically to the figure's text: CAV1, POFUT1, SP1, HNF4A
Possible Mus musculus genes, matched automatically to the figure's text: Pofut1, Myc, Sp1, Hnf4a

Caption: Caveolin-1 upregulates Pofut1 by increasing phosphorylation of CREB, Sp1, HNF4A, and c-Myc via the mitogen-activated protein kinase pathway and activates Notch signaling to enhance invasion and metastasis in mouse hepatocellular carcinoma cells
